Ribose-phosphate pyrophosphokinase 2 (gene PRPS2, UniProt P11908, HMDBP00632, locus Xp22.2); also called PPRibP, PRS-II, Phosphoribosyl pyrophosphate synthase II

Organism: Homo sapiens
EC: 2.7.6.1
General function: Involved in magnesium ion binding
Specific function: Catalyzes the synthesis of phosphoribosylpyrophosphate (PRPP) that is essential for nucleotide synthesis.
Domains: Pribosyltran (PF00156)

Reactions
reaction R01049 (experimental data)

Pathways
5-phospho-alpha-D-ribose 1-diphosphate biosynthesis; Pentose phosphate pathway (map00030); Purine metabolism (map00230)

Associated metabolites
Magnesium; Adenosine monophosphate; Pyrophosphate; Phosphoribosyl pyrophosphate; Adenosine triphosphate; D-Ribulose 5-phosphate; D-Ribose 5-phosphate; Phosphate; Phosphoribosyl-ATP

Gene Ontology
Biological process: organ regeneration; nucleobase-containing compound metabolic process; 5-phosphoribose 1-diphosphate biosynthetic process; AMP biosynthetic process
Cellular component: protein complex
Function: ion binding; cation binding; metal ion binding; binding; catalytic activity; transferase activity; transferase activity, transferring phosphorus-containing groups; magnesium ion binding; diphosphotransferase activity; ribose phosphate diphosphokinase activity
Molecular function: magnesium ion binding; ATP binding; protein homodimerization activity; AMP binding; ADP binding; GDP binding; kinase activity; ribose phosphate diphosphokinase activity
Process: metabolic process; nitrogen compound metabolic process; cellular nitrogen compound metabolic process; nucleobase, nucleoside, nucleotide and nucleic acid metabolic process; nucleobase, nucleoside and nucleotide metabolic process; nucleoside phosphate metabolic process; nucleotide metabolic process; biosynthetic process; cellular biosynthetic process; nucleoside metabolic process; nucleotide biosynthetic process; nucleoside monophosphate metabolic process; nucleoside monophosphate biosynthetic process; ribonucleoside monophosphate biosynthetic process

References
PMID 15489334, PMID 1314091, PMID 2538352, PMID 2560337